Organism: Moorella thermoacetica (strain ATCC 39073 / JCM 9320)

Member: GTP 3',8-cyclase, gene moaA (Moth_2135), UniProt Q2RGL2, EC 4.1.99.22
  GTP + AH2 + S-adenosyl-L-methionine = (8S)-3',8-cyclo-7,8-dihydroguanosine 5'-triphosphate + 5'-deoxyadenosine + L-methionine + A + H(+) [RHEA:49576]
  Cofactors: [4Fe-4S] cluster
  Function: Catalyzes the cyclization of GTP to (8S)-3',8-cyclo-7,8-dihydroguanosine 5'-triphosphate.
  Evidence for the pathway: by sequence model

Pathway: molybdopterin biosynthesis (cofactor biosynthesis) in Moorella thermoacetica (strain ATCC 39073 / JCM 9320).
